NDFIP1-NDFIP2 complex
Homo sapiens, CORUM

Cell line: HEK293 cells
Purification: anti tag coimmunoprecipitation
Reference: PMID 20534535

Subunits (2):
- NDFIP1 (Nedd4 family interacting protein 1): NEDD4 family-interacting protein 1
- NDFIP2 (Nedd4 family interacting protein 2): NEDD4 family-interacting protein 2
